Pathway figure: Therapeutic molecular targets for endometrial cancer
Paper: Emerging Therapeutic Biomarkers in Endometrial Cancer. Peixin Dong, et al. Biomed Res Int. 2013;2013:130362. PMC3693108, F1
Possible Homo sapiens genes, matched automatically to the figure's text: EGFR, FGFR2, MTOR, PTEN
Possible Mus musculus genes, matched automatically to the figure's text: Egfr, Fgfr2, Mtor, ras, Pten

Caption: Therapeutic molecular targets for endometrial cancer. Type I endometrial cancer (EC) frequently exhibits altered PI3K/PTEN/AKT/mTOR signal pathway, whereas type II EC frequently shows mutations in p53 and HER-2 overexpression. The upregulation of EGFR and VEGF, dysregulated microRNAs, and activation of cancer stem cell (CSC)/epithelial-mesenchymal transition (EMT) programs are involved in oncogenesis and progression of both cancer types. Currently, clinical trials assessing the efficacy of mTOR inhibitor, EGFR/HER2 inhibitor, and antiangiogenic agent for EC have been conducted and demonstrated modest effects.
